MNXR197366: (2S)-2-amino-3-[3-hydroxy-4-oxopyridin-1(4H)-yl]propanoate 3-hydroxy-4H-pyrid-4-one-lyase (2-aminoprop-2-enoate-forming)

Reaction: L-mimosine (MNXM1106077) + H2O (WATER) = pyruvate (MNXM23) + 3-hydroxy-4H-pyrid-4-one (MNXM722775) + NH4(+) (MNXM729302)
Mass and charge balanced.
Compounds:
- L-mimosine (MNXM1106077; chebi:77689), C8H10N2O4, charge 0, SMILES [NH3+][C@@H](CN1C=CC(=O)C(O)=C1)C(=O)[O-]
- H2O (WATER; mnx:WATER), H2O, charge 0, SMILES [H]O[H]
- pyruvate (MNXM23; chebi:15361), C3H3O3, charge -1, SMILES CC(=O)C(=O)[O-]
- 3-hydroxy-4H-pyrid-4-one (MNXM722775; chebi:28630), C5H5NO2, charge 0, SMILES O=C1C=CNC=C1O
- NH4(+) (MNXM729302; chebi:28938), H4N, charge 1, SMILES [H][N+]([H])([H])[H]
EC numbers: 4.3.3.8 (mimosinase)

The same reaction in each source database:
- KEGG R04350 ((2S)-2-amino-3-[3-hydroxy-4-oxopyridin-1(4H)-yl]propanoate 3-hydroxy-4H-pyrid-4-one-lyase (2-aminoprop-2-enoate-forming)): L-Mimosine + H2O <=> 3-Hydroxy-4H-pyrid-4-one + Pyruvate + Ammonia
- MetaCyc MIMOSINASE-RXN: L-mimosine + H2O + H+ => 3-hydroxy-4H-pyrid-4-one + pyruvate + ammonium
- Rhea 75355: L-mimosine + H2O = 3-hydroxy-4H-pyrid-4-one + pyruvate + NH4(+)
